2-hydroxybiphenyl degradation

Organisms with evidence: Pseudomonas nitroreducens Inferred from experiment [Kohler88]
Source: MetaCyc
The source copy stores no step order; order and directions below are inferred from shared metabolites.

Reaction steps:
1. H+ + oxygen + NADH + 2-hydroxybiphenyl => biphenyl-2,3-diol + H2O + NAD+ (EC 1.14.13.44; 2-HYDROXYBIPHENYL-3-MONOOXYGENASE-RXN)
   enzyme: 2-hydroxybiphenyl-3-monooxygenase [Pseudomonas nitroreducens], encoded by hbpA (O06647); cofactors: FAD; inhibited by Hg2+, Cu2+, Ag+, biphenyl-2,3-diol (mixed), p-hydroxymercuribenzoate, chloride
2. oxygen + biphenyl-2,3-diol => 2-hydroxy-6-oxo-6-phenylhexa-2,4-dienoate + H+ (EC 1.13.11.39; BIPHENYL-23-DIOL-12-DIOXYGENASE-RXN)
   enzyme: 2,3-dihydroxybiphenyl 1,2-dioxygenase [Rhodococcus jostii], encoded by bphC1 (Q0S034)
   enzyme: biphenyl-2,3-diol 1,2-dioxygenase [Cupriavidus sp. WS], encoded by bphC (A0A097SRG2)
   enzyme: 2,3-dihydroxybiphenyl-1,2-dioxygenase [Pseudomonas nitroreducens], encoded by hbpC (O06646)
3. 2-hydroxy-6-oxo-6-phenylhexa-2,4-dienoate => 2,6-dioxo-6-phenylhexa-3-enoate (RXN-13319; spontaneous)
4. 2,6-dioxo-6-phenylhexa-3-enoate + H2O => (2Z)-2-hydroxypenta-2,4-dienoate + benzoate + H+ (EC 3.7.1.8; 3.7.1.8-RXN)
   enzyme: 2-hydroxy-6-oxo-6-phenyl-2,4-hexadienoate hydrolase [Pseudomonas nitroreducens], encoded by hbpD (O06648)
   enzyme: 2-hydroxy-6-oxo-6-phenylhexa-2,4-dienoate hydrolase [Rhodococcus jostii], encoded by bphD (Q75WN8)

Genes (6): hbpA, bphC1, bphC, hbpC, hbpD, bphD

Identifier: PWY-7008
Pathway class: Aromatic Compound Degradation
Expected taxonomic range: Bacteria
Key reactions: 2-hydroxybiphenyl-3-monooxygenase
References: PMID 10629187, 11114926, 11495995, 3214154, 8449871, 8481010, 7811094, 9305879

Summary:
General Background

This background summary covers this pathway and related pathways 2,2'-dihydroxybiphenyl degradation, 2-propylphenol degradation and 2-isopropylphenol degradation. These pathways were studied in Pseudomonas nitroreducens, or a regulatory mutant of Pseudomonas nitroreducens designated Prp, as described below.

This pathway: 2-hydroxybiphenyl has been used as a volatile fungicide (in [PMID 8449871]) and is a product of dibenzothiophene desulfurization (in [PMID 9305879]). Pseudomonas nitroreducens (previously known as Pseudomonas azelaica HBP1 or Pseudomonas sp. strain HBP1) was able to grow on 2-hydroxybiphenyl as a sole source of carbon and energy via a pathway involving ortho hydroxylation by a soluble, NADH-dependent monooxygenase (HbpA), ring cleavage of the hydroxylated product at the meta position by a dioxygenase (HbpC), and hydrolysis of the meta cleavage product by a hydrolase (HbpD) to produce benzoate and the common aromatic intermediate 2-oxopent-4-enoate (which has an enol tautomeric form (2E)-2-hydroxypenta-2,4-dienoate). The latter two compounds were further metabolized as shown in the pathway links. The last two reactions of this pathway are shared with pathway biphenyl degradation ([PMID 3214154, 8449871] and in [PMID 10629187]).

Pathway 2,2'-dihydroxybiphenyl degradation: Pseudomonas nitroreducens was also able to grow on 2,2'-dihydroxybiphenyl as a sole source of carbon and energy via enzymes HbpA, HbpC and HbpD, producing the intermediates 2,2',3-trihydroxybiphenyl, 2-hydroxy-6-oxo-6-(2-hydroxyphenyl)-hexa-2,4-dienoate, salicylate, and 2-oxopent-4-enoate ([PMID 3214154, 8449871] and in [PMID 10629187]). The latter two reactions are shared with pathway dibenzofuran degradation. In addition, HbpA was also shown to hydroxylate 2,2',3-trihydroxybiphenyl to 2,2',3,3'-tetrahydroxybiphenyl, with subsequent metabolism via these enzymes to 2,3-dihydroxybenzoate, 2-oxopent-4-enoate, pyrogallol and (2E,4Z)-2-hydroxymuconate (2-hydroxymuconate), as shown here. However, the route via 2,2',3,3'-tetrahydroxybiphenyl was suggested to be a minor one [PMID 8449871].

Pathway 2-propylphenol degradation: A regulatory mutant of Pseudomonas nitroreducens, designated Prp, (Pseudomonas sp. strain HBP1 Prp, or Pseudomonas azelaica HBP1 Prp) was isolated by growth on 2-propylphenol. It was able to use this compound as a sole source of carbon and energy. 2-propylphenol did not support growth of wild-type Pseudomonas nitroreducens. The same enzymes that catalyze 2-hydroxybiphenyl degradation (HbpA, HbpC and HbpD) also appeared to catalyze 2-propylphenol degradation. The HbpA monooxygenase was induced by 2-propylphenol in the mutant, but not in the wild-type strain. In addition, a small amount of the first two enzymes were constitutively produced. Pathway intermediates of 2-propylphenol degradation were identified as 3-propylcatechol (the hydroxylation product), 2-hydroxy-6-oxo-nona-2,4-dienoate (the meta-cleavage product), and hydrolase products butanoate (butyrate) and 2-oxopent-4-enoate. However, it was noted that the pathway enzymes had higher affinities for the substrates of pathway 2-hydroxybiphenyl degradation [PMID 8481010].

Pathway 2-isopropylphenol degradation: The Pseudomonas nitroreducens Prp regulatory mutant also utilized enzymes HbpA, HbpC and HbpD to degrade 2-isopropylphenol (o-cumenol) as the sole source of carbon and energy, with the corresponding intermediates 3-isopropylcatechol, 2-hydroxy-6-oxo-7-methyl-octa-2,4-dienoate, isobutyrate and 2-oxopent-4-enoate. 2-isopropylphenol is used in industry and is a potential pollutant [PMID 7811094].

These pathways are an example of the generally broad specificity of enzymes functioning in meta-cleavage pathways [PMID 8481010]. The Pseudomonas nitroreducens genes hbpA hbpC and hbpD encoding the three enzymes used in these pathways have been characterized. A regulatory gene hbpR was also identified and characterized as a member of the XylR/DmpR subclass of the NtrC family of transcriptional activators. Gene hbpR was shown to be necessary for transcriptional activation of these genes [PMID 10629187, 11114926, 11495995].

About This Pathway

The first reaction of this pathway is catalyzed by a Pseudomonas nitroreducens monooxygenase HbpA that has been designated as EC 1.14.13.44 [PMID 3214154]. The second reaction is catalyzed by HbpB, a meta-cleaving dioxygenase. The third reaction is catalyzed by HbpC, a hydrolase that cleaves the meta-cleavage product to benzoate and 2-oxopent-4-enoate (which has an enol tautomeric form (2E)-2-hydroxypenta-2,4-dienoate) [PMID 3214154]. benzoate is further degraded by benzoate 1,2-dioxygenase to catechol, as shown in the pathway link. catechol is metabolized in the well characterized lower meta-cleavage pathway (see pathways catechol degradation I (meta-cleavage pathway) and catechol degradation II (meta-cleavage pathway)). 2-oxopent-4-enoate is degraded to acetyl-CoA which enters the TCA cycle I (prokaryotic), as shown in the pathway link (in [PMID 10629187]).
